A KEGG ortholog group

Pathways:
* Exopolysaccharide biosynthesis (map00543)

Name of this ortholog: exopolysaccharide biosynthesis glucosyltransferase PssS
KEGG ortholog K25906
Symbol: pssS
EC: 2.4.1.-

Cross-references:
* COG: COG0438
* CAZy: GT4

References:
* Marczak M et al. PssJ Is a Terminal Galactosyltransferase Involved in the Assembly of the Exopolysaccharide Subunit in Rhizobium Leguminosarum bv. Trifolii. Int J Mol Sci 21:E7764 (2020) doi:10.3390/ijms21207764
